Organism: Drosophila melanogaster

Ligands in cell-cell communication lists:
- Acer (Angiotensin-converting enzyme-related protein): listed by FlyPhoneDB2; other; moderate rank; prediction
- Ance (Angiotensin-converting enzyme): listed by FlyPhoneDB2; other; moderate rank; prediction
- AstC: listed by FlyPhoneDB2; other; high rank; annotation
- CG33458: listed by FlyPhoneDB2; other; moderate rank; prediction
- CG33459: listed by FlyPhoneDB2; other; moderate rank; prediction
- CG6277: listed by FlyPhoneDB2; other; moderate rank; prediction
- CG6847: listed by FlyPhoneDB2; other; moderate rank; prediction
- Cam (Calmodulin): listed by FlyPhoneDB2; other; moderate rank; prediction
- Galphai (G protein alpha i subunit): listed by FlyPhoneDB2; other; moderate rank; prediction
- Irc: listed by FlyPhoneDB2; other; moderate rank; prediction
- Prosap: listed by FlyPhoneDB2; other; moderate rank; prediction
- Ras85D (Ras-like protein 1): listed by FlyPhoneDB2; other; moderate rank; prediction
- Spn77Ba (Serine protease inhibitor 77Ba): listed by FlyPhoneDB2; other; moderate rank; prediction
- Tep1: listed by FlyPhoneDB2; other; moderate rank; prediction
- Tep2: listed by FlyPhoneDB2; other; moderate rank; prediction
- Tep4: listed by FlyPhoneDB2; other; moderate rank; prediction
- Timp (Tissue inhibitor of metalloproteinase): listed by FlyPhoneDB2; other; moderate rank; prediction

Receptor: AstC-R2